2-methylisoborneol biosynthesis

Source: MetaCyc pathway diagram

Processes:
1. SAM + geranyl diphosphate => (E)-2-methylgeranyl diphosphate + H+ + SAH
   catalysed by: geranyl diphosphate 2-C-methyltransferase
2. H2O + (E)-2-methylgeranyl diphosphate => diphosphate + 2-methylisoborneol
   catalysed by: 2-methylisoborneol synthase

Identifier: PWY-7087
